Curated chemical-gene interactions, Comparative Toxicogenomics Database
Organism: Mus musculus

Interactions in context:
- the compound inhibits the reaction [2,4-Dichlorophenoxyacetic Acid results in decreased expression of BECN1 protein] (PMID 35099110)
- the compound inhibits the reaction [Lipopolysaccharides results in decreased expression of BECN1 protein] (PMID 35099110)
- the compound inhibits the reaction [2,4-Dichlorophenoxyacetic Acid results in increased cleavage of CASP1 protein] (PMID 35099110)
- the compound inhibits the reaction [Lipopolysaccharides results in increased cleavage of CASP1 protein] (PMID 35099110)
- the compound inhibits the reaction [2,4-Dichlorophenoxyacetic Acid results in increased expression of CASP3 protein] (PMID 36214342)
- the compound inhibits the reaction [2,4-Dichlorophenoxyacetic Acid results in increased expression of CASP3 protein modified form] (PMID 36214342)
- the compound inhibits the reaction [2,4-Dichlorophenoxyacetic Acid results in increased expression of CASP8 protein] (PMID 36214342)
- the compound inhibits the reaction [2,4-Dichlorophenoxyacetic Acid results in increased expression of CASP8 protein modified form] (PMID 36214342)
- the compound inhibits the reaction [2,4-Dichlorophenoxyacetic Acid results in increased expression of FADD protein] (PMID 36214342)
- the compound inhibits the reaction [2,4-Dichlorophenoxyacetic Acid results in increased expression of FAS protein] (PMID 36214342)
- the compound inhibits the reaction [2,4-Dichlorophenoxyacetic Acid results in increased expression of FASL protein] (PMID 36214342)
- the compound inhibits the reaction [Lipopolysaccharides results in decreased activity of GPX1 protein] (PMID 35099110)
- the compound inhibits the reaction [2,4-Dichlorophenoxyacetic Acid results in increased expression of IL18 mRNA] (PMID 35099110)
- the compound inhibits the reaction [2,4-Dichlorophenoxyacetic Acid results in increased expression of IL18 protein] (PMID 35099110)
- the compound inhibits the reaction [Lipopolysaccharides results in increased expression of IL18 mRNA] (PMID 35099110)
- the compound inhibits the reaction [Lipopolysaccharides results in increased expression of IL18 protein] (PMID 35099110)
- the compound inhibits the reaction [2,4-Dichlorophenoxyacetic Acid results in increased expression of IL1B mRNA] (PMID 35099110)
- the compound inhibits the reaction [2,4-Dichlorophenoxyacetic Acid results in increased expression of IL1B protein] (PMID 35099110)
- the compound inhibits the reaction [Lipopolysaccharides results in increased expression of IL1B mRNA] (PMID 35099110)
- the compound inhibits the reaction [Lipopolysaccharides results in increased expression of IL1B protein] (PMID 35099110)
- the compound inhibits the reaction [2,4-Dichlorophenoxyacetic Acid results in increased expression of IL6 protein] (PMID 35099110)
- the compound inhibits the reaction [Lipopolysaccharides results in increased expression of IL6 protein] (PMID 35099110)
- the compound inhibits the reaction [2,4-Dichlorophenoxyacetic Acid results in decreased secretion of INHBB protein] (PMID 36214342)
- the compound inhibits the reaction [2,4-Dichlorophenoxyacetic Acid affects the localization of MAP1LC3B protein] (PMID 35099110)
- the compound inhibits the reaction [2,4-Dichlorophenoxyacetic Acid results in decreased expression of MAP1LC3B mRNA] (PMID 35099110)
- the compound inhibits the reaction [Lipopolysaccharides affects the localization of MAP1LC3B protein] (PMID 35099110)
- the compound inhibits the reaction [Lipopolysaccharides results in decreased expression of MAP1LC3B mRNA] (PMID 35099110)
- the compound inhibits the reaction [2,4-Dichlorophenoxyacetic Acid results in increased expression of NLRP3 protein] (PMID 35099110)
- the compound inhibits the reaction [Lipopolysaccharides results in increased expression of NLRP3 protein] (PMID 35099110)
- the compound inhibits the reaction [Lipopolysaccharides results in decreased activity of SOD1 protein] (PMID 35099110)
- the compound inhibits the reaction [2,4-Dichlorophenoxyacetic Acid results in increased expression of SQSTM1 mRNA] (PMID 35099110)
- the compound inhibits the reaction [2,4-Dichlorophenoxyacetic Acid results in increased expression of SQSTM1 protein] (PMID 35099110)
- the compound inhibits the reaction [Lipopolysaccharides results in increased expression of SQSTM1 mRNA] (PMID 35099110)
- the compound inhibits the reaction [Lipopolysaccharides results in increased expression of SQSTM1 protein] (PMID 35099110)
- the compound inhibits the reaction [2,4-Dichlorophenoxyacetic Acid results in increased expression of TNF protein] (PMID 35099110)
- the compound inhibits the reaction [Lipopolysaccharides results in increased expression of TNF protein] (PMID 35099110)

Effects on cell and tissue processes:
- the compound inhibits the reaction [2,4-Dichlorophenoxyacetic Acid results in increased lipid oxidation], in Sertoli Cells, Cell Line (PMID 36214342)
- the compound inhibits the reaction [[2,4-Dichlorophenoxyacetic Acid results in increased lipid oxidation] which results in increased abundance of Malondialdehyde], in Sertoli Cells, Cell Line (PMID 36214342)
- the compound inhibits the reaction [2,4-Dichlorophenoxyacetic Acid results in increased membrane lipid catabolic process], in Cell Line, Microglia (PMID 35099110)
- the compound inhibits the reaction [Lipopolysaccharides results in increased membrane lipid catabolic process], in Cell Line, Microglia (PMID 35099110)
- the compound inhibits the reaction [2,4-Dichlorophenoxyacetic Acid results in increased negative regulation of cell population proliferation], in Sertoli Cells, Cell Line (PMID 36214342)
- the compound inhibits the reaction [2,4-Dichlorophenoxyacetic Acid results in increased negative regulation of glutathione peroxidase activity], in Sertoli Cells, Cell Line (PMID 36214342)
- the compound inhibits the reaction [2,4-Dichlorophenoxyacetic Acid results in increased negative regulation of mitochondrial membrane potential], in Cell Line, Microglia (PMID 35099110)
- the compound inhibits the reaction [Lipopolysaccharides results in increased negative regulation of mitochondrial membrane potential], in Cell Line, Microglia (PMID 35099110)
- the compound inhibits the reaction [2,4-Dichlorophenoxyacetic Acid results in increased negative regulation of superoxide dismutase activity], in Sertoli Cells, Cell Line (PMID 36214342)
- the compound inhibits the reaction [2,4-Dichlorophenoxyacetic Acid results in increased positive regulation of apoptotic process], in Sertoli Cells, Cell Line (PMID 36214342)
- the compound inhibits the reaction [2,4-Dichlorophenoxyacetic Acid results in increased positive regulation of cell migration], in Cell Line, Microglia (PMID 35099110)
- the compound inhibits the reaction [Lipopolysaccharides results in increased positive regulation of cell migration], in Cell Line, Microglia (PMID 35099110)
- the compound inhibits the reaction [2,4-Dichlorophenoxyacetic Acid results in increased positive regulation of microglial cell activation], in Cell Line, Microglia (PMID 35099110)
- the compound inhibits the reaction [Lipopolysaccharides results in increased positive regulation of microglial cell activation], in Cell Line, Microglia (PMID 35099110)
- the compound inhibits the reaction [2,4-Dichlorophenoxyacetic Acid results in increased positive regulation of reactive oxygen species biosynthetic process], in Cell Line, Microglia (PMID 35099110)
- the compound inhibits the reaction [2,4-Dichlorophenoxyacetic Acid results in increased positive regulation of reactive oxygen species biosynthetic process], in Sertoli Cells, Cell Line (PMID 36214342)
- the compound inhibits the reaction [Lipopolysaccharides results in increased positive regulation of reactive oxygen species biosynthetic process], in Cell Line, Microglia (PMID 35099110)
- the compound results in decreased response to herbicide, in Sertoli Cells, Cell Line (PMID 36214342)
- [the compound results in decreased response to herbicide] which results in decreased susceptibility to 2,4-Dichlorophenoxyacetic Acid, in Sertoli Cells, Cell Line (PMID 36214342)

Compound: lycium barbarum polysaccharide (MeSH C500223)
